Reaction: ADP-L-glycero-beta-D-manno-heptose + an L-alpha-D-Hep-(1->3)-4-O-phospho-L-alpha-D-Hep-(1->5)-[alpha-Kdo-(2->4)]-alpha-Kdo-(2->6)-lipid A = an L-alpha-D-Hep-(1->7)-L-alpha-D-Hep-(1->3)-4-O-phospho-L-alpha-D-Hep-(1->5)-[alpha-Kdo-(2->4)]-alpha-Kdo-(2->6)-lipid A + H(+) + ADP
Mass and charge balanced.
Compounds:
- ADP-L-glycero-beta-D-manno-heptose (MNXM1108522; chebi:61506), C17H25N5O16P2, charge -2, SMILES NC1=C2N=CN([C@@H]3O[C@H](COP(=O)([O-])OP(=O)([O-])O[C@@H]4O[C@H]([C@@H](O)CO)[C@@H](O)[C@H](O)[C@@H]4O)[C@@H](O)[C@H]3O)C2=NC=N1
- an L-alpha-D-Hep-(1->3)-4-O-phospho-L-alpha-D-Hep-(1->5)-[alpha-Kdo-(2->4)]-alpha-Kdo-(2->6)-lipid A (MNXM1561202; chebi:193070), C56H77N2O54P3*6, charge -8, SMILES [*]C(=O)O[C@H]([*])CC(=O)N[C@H]1[C@H](OC[C@H]2O[C@H](OP(=O)([O-])[O-])[C@H](NC(=O)C[C@@H]([*])O)[C@@H](OC(=O)C[C@@H]([*])O)[C@@H]2O)O[C@H](CO[C@]2(C(=O)[O-])C[C@@H](O[C@]3(C(=O)[O-])C[C@@H](O)[C@@H](O)[C@@H]([C@H](O)CO)O3)[C@@H](O[C@H]3O[C@H]([C@@H](O)CO)[C@@H](OP(=O)([O-])[O-])[C@H](O[C@H]4O[C@H]([C@@H](O)CO)[C@@H](O)[C@H](O)[C@@H]4O)[C@@H]3O)[C@@H]([C@H](O)CO)O2)[C@@H](OP(=O)([O-])[O-])[C@@H]1OC(=O)C[C@@H]([*])OC([*])=O
- an L-alpha-D-Hep-(1->7)-L-alpha-D-Hep-(1->3)-4-O-phospho-L-alpha-D-Hep-(1->5)-[alpha-Kdo-(2->4)]-alpha-Kdo-(2->6)-lipid A (MNXM1561203; chebi:193071), C63H89N2O60P3*6, charge -8, SMILES [*]C(=O)O[C@H]([*])CC(=O)N[C@H]1[C@H](OC[C@H]2O[C@H](OP(=O)([O-])[O-])[C@H](NC(=O)C[C@@H]([*])O)[C@@H](OC(=O)C[C@@H]([*])O)[C@@H]2O)O[C@H](CO[C@]2(C(=O)[O-])C[C@@H](O[C@]3(C(=O)[O-])C[C@@H](O)[C@@H](O)[C@@H]([C@H](O)CO)O3)[C@@H](O[C@H]3O[C@H]([C@@H](O)CO[C@H]4O[C@H]([C@@H](O)CO)[C@@H](O)[C@H](O)[C@@H]4O)[C@@H](OP(=O)([O-])[O-])[C@H](O[C@H]4O[C@H]([C@@H](O)CO)[C@@H](O)[C@H](O)[C@@H]4O)[C@@H]3O)[C@@H]([C@H](O)CO)O2)[C@@H](OP(=O)([O-])[O-])[C@@H]1OC(=O)C[C@@H]([*])OC([*])=O
- H(+) (MNXM1; mnx:PROTON), H, charge 1, SMILES [H+]
- ADP (MNXM40333; chebi:456216), C10H12N5O10P2, charge -3, SMILES NC1=NC=NC2=C1N=CN2[C@@H]1O[C@H](COP(=O)([O-])OP(=O)([O-])[O-])[C@@H](O)[C@H]1O

The same reaction in each source database:
- Rhea: an L-alpha-D-Hep-(1->3)-4-O-phospho-L-alpha-D-Hep-(1->5)-[alpha-Kdo-(2->4)]-alpha-Kdo-(2->6)-lipid A + ADP-L-glycero-beta-D-manno-heptose = an L-alpha-D-Hep-(1->7)-L-alpha-D-Hep-(1->3)-4-O-phospho-L-alpha-D-Hep-(1->5)-[alpha-Kdo-(2->4)]-alpha-Kdo-(2->6)-lipid A + ADP + H(+)

Names: lipopolysaccharide heptosyltransferase III
EC numbers: 2.4.99.25 (lipopolysaccharide heptosyltransferase III)
Source identifiers: Rhea 74095
MetaNetX MNXR202034
